EC 7.1.1.2: NADH:ubiquinone reductase (H+-translocating) (BRENDA) (part 4 of 12)
Function in Escherichia coli: malfunction (electron transfer and proton translocation activity of complex I variants lacking either NuoL or parts of the C-terminal domain, overview) [Steimle 2011]; the complex consists of a peripheral arm catalyzing the electron transfer reaction and a membrane arm involved in proton translocation. The energy released by the redox reaction is transmitted to the membrane arm via a conformational change in the horizontal helix. The helix corresponds to the C-terminal part of the most distal subunit NuoL. The C-terminal domain of NuoL is essential for the translocation of 2H+/2e- [Steimle 2011]; physiological function (respiratory complex I couples the transfer of electrons from NADH to ubiquinone with a translocation of protons across the membrane) [Steimle 2011]; NuoA is a small membrane spanning subunit of respiratory chain NADH:quinone oxidoreductase (complex I). Unlike the other complex I core protein subunits, the NuoA protein has no known homologue in other enzyme systems [Virzintiene 2011]; evolution (bacterial Complex I is about half the size of the mitochondrial enzyme and is composed of only 13, in Escherichia coli, subunits representing a minimum functional version of the mitochondrial enzyme and performing the same function of coupling redox reaction to proton translocation. Prokaryotic Complex I is much more fragile than the eukaryotic mitochondrial enzyme) [Verkhovskaya 2013]; potential energy profile for the Complex I substrates and cofactors, overview [Verkhovskaya 2013]; physiological function (Complex I catalyzes two-electron NADH oxidation and ubiquinone reduction coupled to the transmembrane translocation of 3 or 4 H+ from negatively charged side (N-side, cytoplasm or mitochondrial matrix) to positively charged side (P-side, periplasm or mitochondrial intermembrane space) of the membrane per 2 electrons) [Verkhovskaya 2013]; physiological function (the respiratory complex I couples the electron transfer from NADH to ubiquinone with a translocation of protons across the membrane) [Morina 2011]; physiological function (NADH:ubiquinone oxidoreductase (complex I) pumps protons across the membrane using downhill redox energy) [Narayanan 2013]; physiological function (subunit NuoL is involved in the high efficiency pumping mechanism in complex I) [Narayanan 2016]
Localisation in Escherichia coli: membrane [Meinhardt 1989, Pruess 1994, Yagi 1990, Kao 2005, Schneider 2008, Steimle 2011, Verkhovskaya 2013, Morina 2011, Deris 2014]; plasma membrane [Satoh 1996]; mitochondrion [Ohnishi 2005, Kervinen 2006]; membrane (electron microscopy reveals the two-part structure of the complex consisting of a peripheral and a membrane arm. The peripheral arm contains all known cofactors and the NADH-binding site, whereas the membrane arm has to be involved in proton translocation) [Pohl 2008]; membrane (conserved lysine residues of the membrane subunit NuoM are involved in energy conversion by the proton-pumping NADH:ubiquinone oxidoreductase) [Euro 2008]; membrane (subunit NuoA topology modeling, overview) [Virzintiene 2011]
Post-translational modification in Escherichia coli: lipoprotein (native lipids play an important role in the activation, stabilization and, as a sonsequence, crystallization of purified complex I) [Sazanov 2003]
Variants in Escherichia coli: E36A (almost no NDH-1 activity) [Kao 2005]; E36Q (almost no NDH-1 activity) [Kao 2005]; E72A (NDH-1 activity similar to wild type enzyme) [Kao 2005]; E72Q (NDH-1 activity similar to wild type enzyme) [Kao 2005]; F15A (NDH-1 activity similar to wild type enzyme) [Kao 2005]; G21V (reduced NDH-1 activity) [Kao 2005]; R25A (reduced NDH-1 activity) [Kao 2005]; R25A/R26A (strongly reduced NDH-1 activity) [Kao 2005]; R25K (reduced NDH-1 activity) [Kao 2005]; R26A (reduced NDH-1 activity) [Kao 2005]; R26K (NDH-1 activity similar to wild type enzyme) [Kao 2005]; R85A (NDH-1 activity similar to wild type enzyme) [Kao 2005]; R85K (NDH-1 activity similar to wild type enzyme) [Kao 2005]; R87A (NDH-1 activity similar to wild type enzyme) [Kao 2005]; R87K (NDH-1 activity similar to wild type enzyme) [Kao 2005]; deletion of the nuoN gene results in complete loss of activity [Amarneh 2006]; D213E (reduced activity) [Kervinen 2006]; D213N (reduced activity) [Kervinen 2006]; E214K (inactive mutant) [Kervinen 2006]; E216A (reduced activity) [Kervinen 2006]; E228D (reduced activity) [Kervinen 2006]; E228K (reduced activity) [Kervinen 2006]; E228Q (reduced activity) [Kervinen 2006]; H210F (reduced activity) [Kervinen 2006]; H210T (reduced activity) [Kervinen 2006]; R209F (reduced activity) [Kervinen 2006]; R209H (reduced activity) [Kervinen 2006]; R209K (reduced activity) [Kervinen 2006]; V206E (reduced activity) [Kervinen 2006]; Y229H (30% lower activity than wild type enzyme) [Kervinen 2006]; D115N (45% of deamino-NADH oxidase activity of the wild type enzyme) [Flemming 2006]; D146N (59% of deamino-NADH oxidase activity of the wild type enzyme, one fourth reduced complex 1 content) [Flemming 2006]; D152N (59% of deamino-NADH oxidase activity of the wild type enzyme, one third reduced complex 1 content) [Flemming 2006]; D77E (54% of deamino-NADH oxidase activity of the wild type enzyme) [Flemming 2006]; D77N (completely abolished electron transfer activity, 12% of deamino-NADH oxidase activity of the wild type enzyme) [Flemming 2006]; D94E (83% of deamino-NADH oxidase activity of the wild type enzyme) [Flemming 2006]; D94N (completely abolished electron transfer activity, 12% of deamino-NADH oxidase activity of the wild type enzyme) [Flemming 2006]; E119Q (88% of deamino-NADH oxidase activity of the wild type enzyme) [Flemming 2006]; E163Q (76% of deamino-NADH oxidase activity of the wild type enzyme, one third reduced complex 1 content) [Flemming 2006]
Variants in Escherichia coli: E67D (78% of deamino-NADH oxidase activity of the wild type enzyme) [Flemming 2006]; E67Q (completely abolished electron transfer activity, one fourth reduced complex 1 content, 10% of deamino-NADH oxidase activity of the wild type enzyme) [Flemming 2006]; E144A (mutation in subunit NuoM, quinone reductase activity is lost) [Euro 2008]; E144D (mutation in subunit NuoM, mutant has wild type sensitivity to rolliniastatin and complete proton-pumping efficiency of complex I) [Euro 2008]; E144D (mutation in subunit NuoM, quinone reductase activity is unchanged) [Euro 2008]; K234A (mutation in subunit NuoM, quinone reductase activity is lost) [Euro 2008]; K234R (mutation in subunit NuoM, quinone reductase activity is lost) [Euro 2008]; K265A (mutation in subunit NuoM, mutant has wild type sensitivity to rolliniastatin and complete proton-pumping efficiency of complex I) [Euro 2008]; K265A (mutation in subunit NuoM, quinone reductase activity is decreased) [Euro 2008]; W243A (mutation in subunit NuoM, mutant has wild type sensitivity to rolliniastatin and complete proton-pumping efficiency of complex I) [Euro 2008]; W243A (mutation in subunit NuoM, quinone reductase activity is decreased) [Euro 2008]; deletion of any of the nuo-genes results in a loss of complex I activity in the membrane, the assembly of subunits is examined [Schneider 2008]; construction of NuoL variants Y544Stop and W592Stop, that contain a stop codon leading to truncations in themiddle and at the end of the horizontal helix. The W592Stop variant is missing the C-terminal TM helix and the Y544Stop variant is missing this helix and approximately half of the amphipathic helix. Proton translocation by the mutant W592Stop variant and the Y544Stop variant after reconstitution in proteoliposomes, overview [Steimle 2011]; E183D (site-directed mutagenesis, the mutant shows a 2fold increase in NADH/ferricyanide oxidoreductase activity and a 5fold increase in NADPHoxidase activity compared to the wild-type enzyme) [Morina 2011]; E183H (site-directed mutagenesis, the mutant shows a 2fold increase in NADH/ferricyanide oxidoreductase activity and a 2fold increase in NADPHoxidase activitycompared to the wild-type enzyme) [Morina 2011]; E183N (site-directed mutagenesis, the mutant shows a 2fold increase in NADH/ferricyanide oxidoreductase activity and a 2fold increase in NADPHoxidase activitycompared to the wild-type enzyme) [Morina 2011]; E183Q (site-directed mutagenesis, the mutant shows a similar NADH/ferricyanide oxidoreductase activity and a 2fold increase NADPHoxidase activity compared to the wild-type enzyme) [Morina 2011]
Variants in Escherichia coli: construction of several variants with mutations at position 183 exhibiting up to 200fold enhanced catalytic efficiency with NADPH [Morina 2011]; D178N (mutant of subunit NuoL, about 80% of electron transfer activity of wild-type) [Narayanan 2016]; D303A (mutant of subunit NuoL, about 60% of electron transfer activity of wild-type) [Narayanan 2016]; D3400N (mutant of subunit NuoL, about 35% of electron transfer activity of wild-type) [Narayanan 2016]; D400A (mutant of subunit NuoL, about 80% of electron transfer activity of wild-type) [Narayanan 2016]; D400E (mutant of subunit NuoL, about 50% of electron transfer activity of wild-type) [Narayanan 2016]; E144Q (mutant of subunit NuoL, about 10% of electron transfer activity of wild-type) [Narayanan 2016]; H334Q (mutant of subunit NuoL, about 50% of electron transfer activity of wild-type) [Narayanan 2016]
Subunits in Escherichia coli: the enzyme contains 13 different subunits [David 2002]; dimer (2 * 24000, SDS-PAGE) [Hayashi 1990]; dodecamer [Stolpe 2004]; tetradecamer [Uhlmann 2005]; NuoK is the smallest subunit of Escherichia coli NDH-1 [Kao 2005]; tridecamer [Flemming 2006]; tridecamer (subunits NuoA through NuoN) [Flemming 2005]; the bacterial complex consists of 14 different subunits, deletion of any of the nuo-genes results in a loss of complex I activity in the membrane [Schneider 2008]; two domains, hydrophilic and hydrophobic, constitute Complex I. The hydrophilic domain of Complex I contains noncovalently bound FMN and 8-9 FeS clusters, 8 of which are organized as a continuous eT chain connecting FMN and a UQ binding site. One or two UQ-binding sites are located at the interface between the hydrophilic and membrane Complex I domains or in the membrane domain close to the interface area. The hydrophilic domain is composed of 6 or 7 core subunits and protrudes to cytoplasm or mitochondrial matrix. The substrate binding site is located in the open cleft on the surface of the protein. The conserved residues aligning this solvent-accessible cavity form an unusual Rossmann fold, which provides tight packing of the substrate, ensures the planar condensed system of the nicotinamide and the FMN isoalloxazine rings and therefore determines high affinity to NADH, substrate specificity and high rate of hydride transfer to FMN. The membrane domain of bacterial Complex I consists of 7 subunits equivalent to core subunits of mitochondrial enzyme [Verkhovskaya 2013]; the enzyme nucleotide-binding site is made up of a unique Rossmann fold to accommodate the binding of the substrate NADH and of the primary electron acceptor flavin mononucleotide [Morina 2011]; complex I consists of 13 different subunits named NuoA-Nand encoded by the nuo operon [Narayanan 2013]
Molecular weight in Escherichia coli: 24000 Da (2 * 24000, SDS-PAGE) [Hayashi 1990]; 50000 Da (gel filtration) [Hayashi 1990]; 600000 Da (gel filtration) [Sazanov 2003, Stolpe 2004]; 25000 Da (SDS-PAGE, NuoE subunit) [Velazquez 2005]; 52000 Da (SDS-PAGE, NuoF subunit) [Velazquez 2005]; 570000 Da (about, recombinant His-tagged complex I, gel filtration) [Narayanan 2013]
pH optimum in Escherichia coli: 7-8 [Hayashi 1990]; 6 (assay at) [Steimle 2011]; 6-7 (mutant E183H, activity with NADH) [Morina 2011]; 6 (mutant E183H, activity with NADPH) [Morina 2011]; 6 (wild-type enzyme, activity with NADH, first peak) [Morina 2011]; 6.5 (wild-type enzyme, activity with NADPH) [Morina 2011]; 7.5 (wild-type enzyme, activity with NADH, second higher peak) [Morina 2011]; 7.5 (assay at) [Narayanan 2013]
pH range in Escherichia coli: 5-8 (activity range) [Morina 2011]
Temperature optimum in Escherichia coli: 30 °C (assay at) [Steimle 2011, Morina 2011]
Stability in Escherichia coli: 4°C, complex I is intact for about 2 days, stable for 3-5 days with inclusion of 10 mM CaCl2 [Sazanov 2003]
Storage in Escherichia coli: -80°C, stable for 6 months or longer [David 2002]; 4°C, complex I is intact for about 2 days, stable for 3-5 days with inclusion of 10 mM CaCl2 [Sazanov 2003]
Crystal structure in Escherichia coli: two different two-dimensionmal crystal forms with p2 and p3 symmetry, are obtained using lipid containing native Escherichia coli extract [Sazanov 2003]
Cloning in Escherichia coli: expressed in Escherichia coli [Velazquez 2005]; overexpression of the NuoE subunit from complex I [Esterhazy 2008]; gene nuoA, encoding a membrane-spanning subunit of complex I, expression in Escherichia coli strain Rosetta Gami and Jm109,expression as full-length and truncated NuoA C-terminally fused to His-tagged cytochrome c domain [Virzintiene 2011]; expression of wild-type and mutant enzymes in Escherichia coli [Morina 2011]; expression of His-tagged complex I [Narayanan 2013]
Purification in Escherichia coli: using column chromatography on DEAE-Sephacel and DEAE-5PW [Hayashi 1989]; Strep-Tactin Sepharose column chromatography [Uhlmann 2005]; DEAE-Trisacryl M anion exchange column chromatography, Source 15Q column chromatography and ultracentrifugation [Sinegina 2005]; nickel chelation affinity column chromatography [Velazquez 2005]; Source 15Q column chromatography and Sephacryl S-300 gel filtration [Flemming 2006]; by ion-exchange chromatography and gel filtration [Esterhazy 2008]; recombinant membrane-spanning subunit NuoA of complex I from Escherichia coli strain JM109 as full-length and truncated NuoA C-terminally fused to His-tagged cytochrome c domain by solubilization, ultracentrifugation, and affinity chromatography [Virzintiene 2011]; recombinant wild-type and mutant enzymes from Escherichia coli [Morina 2011]; recombinant His-tagged complex I by nickel affinity chromatography and gel filtration [Narayanan 2013]
Application in Escherichia coli: degradation (quantification of superoxide production from Escherichia coli complex I is very prone to artifacts) [Esterhazy 2008]
Names used in Escherichia coli: NDH-1 [David 2002, Sinegina 2005, Kao 2005, Velazquez 2005]; NDH-2 (non-proton-pumping NADH-ubiquinone oxidoreductase) [Satoh 1996]; NADH-quinone reductase [Hayashi 1990]; NADH-ubiquinone oxidoreductase (complex I) [Sazanov 2003]; complex I [Stolpe 2004, Sinegina 2005, Kao 2005, Amarneh 2006, Ohnishi 2005, Flemming 2006, Flemming 2005, Esterhazy 2008, Euro 2008, Virzintiene 2011, Verkhovskaya 2013, Morina 2011, Narayanan 2013]; NADH:ubiquinone oxidoreductase [Stolpe 2004, Friedrich 2005, Uhlmann 2005, Sinegina 2005, Amarneh 2006, Flemming 2006, Flemming 2005, Esterhazy 2008, Pohl 2008, Steimle 2011, Verkhovskaya 2013]; respiratory complex I [Friedrich 2005, Uhlmann 2005, Pohl 2008, Steimle 2011]; NADH-quinone oxidoreductase [Kao 2005, Velazquez 2005]; NADH-ubiquinone oxidoreductase [Ohnishi 2005]; complex I (in mitochondria) [Kervinen 2006]; ND1 [Kervinen 2006]; NDH-1 (in bacteria) [Kervinen 2006]; proton-pumping NADH-ubiquinone oxidoreductase [Kervinen 2006]; proton-pumping NADH:ubiquinone oxidoreductase [Euro 2008, Schneider 2008]; NADH:quinone oxidoreductase [Virzintiene 2011]; energy-converting NADPH:ubiquinone oxidoreductase [Morina 2011]; proton-translocating NADH:ubiquinone oxidoreductase [Narayanan 2013]; NDH-2 [Deris 2014]

Protein in Rattus norvegicus: studied in [Kim 2002, Shigemura 1993, Lambert 2004a, Lambert 2004b, Schilling 2005, Gostimskaya 2006, Sgobbo 2007]; SpragueDawley rats [Parihar 2008]; male sprague-dawley rats [Matsuzaki 2007]; female Wistar rats [Lambert 2008]; immature 12-day-old male Wistar albino rats [Folbergrova 2007]; Sprague-Dawley rats [Radeke 2007]; male Wistar rats [Calabrese 2007]; 5-7 days old Wistar rats [Yadava 2007]; 7-day-old Sprague-Dawley rat [Alvira 2007]; Wistar rats [Munoz 2008]; Ndufa10 (Q561S0) [Yang 2015]
Natural substrates and products in Rattus norvegicus: superoxide production from complex I is large under conditions of reverse electron transport. Production of superoxide by complex I during reverse electron transport is at least 3fold more sensitive to the pH gradient than to the membrane potential [Lambert 2004a]; superoxide production rates by complex I during reverse electron transfer are much greater than during forwards electron transfer. The major site of superoxide production in complex I is the quinpone-binding site, it is most likely a semiquinone [Lambert 2004b]
Substrates and products in Rattus norvegicus: NADH + coenzyme Q10 -> ? [Kim 2002]; NADH + Fe(CN)63- -> ? [Kim 2002]; NADH + ubiquinone -> NAD+ + ubiquinol [Kim 2002, Shigemura 1993, Gostimskaya 2006]; NADH + ubiquinone-0 -> NAD+ + ubiquinol-0 [Kim 2002]; NADH + ubiquinone-10 -> NAD+ + ubiquinol-10 [Shigemura 1993]; NADH + ubiquinone-9 -> NAD+ + ubiquinol-9 [Shigemura 1993]; NADH + coenzyme Q2 -> NAD+ + ? [Lambert 2004b]; NADH + ubiquinone-1 + H+ -> NAD+ + ubiquinol [Matsuzaki 2007]; NADH + decylubiquinone + H+ -> NAD+ + decylubiquinol [Sgobbo 2007]; malate + pyruvate + O2 -> ? [Lambert 2008]; succinate + O2 + NAD+ -> NADH + ? [Lambert 2008]; glutamate -> ? [Folbergrova 2007]; malate -> ? [Folbergrova 2007]; NADH + decyl-ubiquinone + H+ -> NAD+ + decyl-ubiquinol [Folbergrova 2007]
Cofactors in Rattus norvegicus: NADH [Kim 2002, Shigemura 1993, Lambert 2004b, Gostimskaya 2006]; flavin [Lambert 2008]
Activators (+) in Rattus norvegicus: malate (when RCC-I is activated, mitochondrial superoxide is decreased by mitochondrial nitric oxide synthase stimulation, whereas decreased superoxide is prevented when mitochondrial nitric oxide synthase is inhibited. RCC-I activation increases mitochondrial S-nitrosoglutathione that is further increased by mitochondrial nitric oxide synthase stimulation and prevented when mitochondrial nitric oxide synthase is inhibited) [Parihar 2008]; pyruvate (when RCC-I is activated, mitochondrial superoxide is decreased by mitochondrial nitric oxide synthase stimulation, whereas decreased superoxide is prevented when mitochondrial nitric oxide synthase is inhibited. RCC-I activation increases mitochondrial S-nitrosoglutathione that is further increased by mitochondrial nitric oxide synthase stimulation and prevented when mitochondrial nitric oxide synthase is inhibited) [Parihar 2008]; L-Dopa (enhances nigral mitochondrial complex I expression and activity. Significant increase at 6 h, with maximal values at 24 h, compared with control animals, in absence of concomitant changes in the expression or activity of complex IV) [Calabrese 2007]; positions C67, H149 and H322 of NDUFA10 are specially targeted by different modifications suggesting the high reactivity of these residues and their potential implication in the regulation of the protein function. Accumulation of R, K and H methylations and probably K acetylations at the C-terminal region that may play a role in the control of NDUFA10 activity [Munoz 2008]
Inhibitors (-) in Rattus norvegicus: doxorubicin (maximal inhibition at 0.001 mM) [Kim 2002]; rotenone [Shigemura 1993, Matsuzaki 2007, Radeke 2007, Yadava 2007]; insensitive to 0.5 mM 5,5-dithiobis-(2-nitrobenzoate) and 10 mM oxidized glutathione at pH 8.0 [Gostimskaya 2006]; N-ethylmaleimide (0.5 mM, strong inhibition) [Gostimskaya 2006]; rotenone (when RCC-I is inactivated, mitochondrial nitric oxide synthase stimulation dramatically augments the superoxide signal, whereas augmented superoxide signal is prevented when mitochondrial nitric oxide synthase is inhibited and abolished by superoxide dismutase. RCC-I inactivation dramatically increases S-nitrosoglutathione decomposition that is prevented when mitochondrial nitric oxide synthase is inhibited. RCC-I inactivation increases tyrosine-nitrated mitochondrial proteins, causes cytochrome c release and aggregation of mitochondria) [Parihar 2008]; Ca2+ (inhibits complex I activity in a concentration-dependent manner. Ca2+ acts specifically on complex I. Complex I inactivation by Ca2+ results in reduction of NADH-supported electron transport activity and suppression of the rate of O2- production) [Matsuzaki 2007]; carvedilol (decreases mitochondrial complex I activity, which is associated with an increase in mitochondrial H2O2 production, total glutathione and protein thiols content) [Sgobbo 2007]; rotenone (decreases complex I activity by 25%, 27% and 48% in the presence of 0.005, 0.01 and 0.02 mM carvedilol, respectively) [Sgobbo 2007]; diphenyleneiodonium (strongly inhibits superoxide production by complex I driven by reverse electron transport from succinate. Inhibition of superoxide production is not dependent on changes in the pH gradient. The inhibitor does not react with the flavin of complex I) [Lambert 2008]; Myxothiazol (complex I Q-reduction site inhibitor) [Lambert 2008]; piericidin (complex I Q-reduction site inhibitor) [Lambert 2008]; rotenone (strongly inhibits superoxide production by complex I) [Lambert 2008]; DL-homocysteic acid (marked (ca. 64%) decrease of respiratory chain complex I activity in the cerebral cortex of immature rats following seizures induced by bilateral intracerebroventricular infusion of DL-homocysteic acid (600 nanomol/side). Decrease is already evident during the acute phase of seizures (60-90 min after infusion) and persists for at least 20 h after the seizures. Inhibition is selective for complex I since activities of complex II and IV and citrate synthase remain unaffected. Inhibition of complex I activity is not associated with changes in complex I content. Enhanced production of reactive oxygen species by inhibited complex I in mitochondria from DL-homocysteic acid-treated animals. Competitive NMDA receptor antagonist AP7, a selective and potent group II mGluR agonist (2R,4R)-APDC and a highly selective group III mGluR, subtype 8, agonist (S)-3,4-DCPG, significantly reduce the extent of complex I inhibition. The superoxide dismutase mimetic Tempol and a selective peroxynitrite scavenger and decomposition catalyst FeTPPS provide a significant attenuation of complex I inhibition associated with DL-homocysteic acid-induced seizures) [Folbergrova 2007]
Inhibitors (-) in Rattus norvegicus: rotenone (rotenone-induced increment of H2O2 production is 2fold higher upon DL-homocysteic acid-treatment, thus clearly indicating elevated production of reactive oxygen species at complex I) [Folbergrova 2007]; 2-(4-butylbenzylamino)-3-methylchromen-4-one [Radeke 2007]; 2-(4-butylbenzyloxy)-3-methylchromen-4-one [Radeke 2007]; 2-[(4-butylbenzyl)sulfanyl]-3-methyl-4H-chromen-4-one [Radeke 2007]; 2-[4-(4-fluorobutyl)benzylamino]-3-methylchromen-4-one [Radeke 2007]; 2-[4-(4-fluorobutyl)benzyloxy]-3-methylchromen-4-one [Radeke 2007]; 2-[4-(4-fluorobutyl)benzylsulfanyl]-3-methylchromen-4-one (most potent inhibitor. 30 min after high uptake of the radiotracer from the blood pool into the myocardium, kidney, and liver. After 2 h about 66% of the activity in the myocardium at 30 min has been retained, whereas ca. 70% has been cleared from the liver and kidney) [Radeke 2007]; fenazaquin [Radeke 2007]; pyridaben [Radeke 2007]; [2-(4-butyl)benzylsulfanyl]-3-methylchromen-4-one [Radeke 2007]; 1-methyl-4-phenylpyridinium ion (inhibition of mitochondrial complex I. Neuroprotective effects of caffeine in the MPP+ model of apoptosis are mediated through activation of the ataxia telangiectasia mutated enzyme/p53 pathway. Caffeine decreases the expression of cyclin D and the transcription factor E2F-1, a regulator of apoptosis in neurons. Caffeine-mediated neuroprotection is not mediated through blockade of adenosine receptors because DPCPX and CGS-15943, two antagonists of these receptors, fail to attenuate apoptosis produced by 1-methyl-4-phenylpyridinium ion treatment) [Alvira 2007]; inhibition of mitochondrial complex I by serum and potassium deprivation. Caffeine does not exert neuroprotective effects after serum and potassium withdrawal, a p53-independent model of apoptosis [Alvira 2007]
IC50 in Rattus norvegicus: 0.008 mM for pyridaben [Radeke 2007]; 0.009 mM for 2-[4-(4-fluorobutyl)benzylsulfanyl]-3-methylchromen-4-one [Radeke 2007]; 0.016 mM for rotenone [Radeke 2007]; 0.033 mM for 2-[4-(4-fluorobutyl)benzyloxy]-3-methylchromen-4-one [Radeke 2007]; 0.052 mM for [2-(4-butyl)benzylsulfanyl]-3-methylchromen-4-one [Radeke 2007]; 0.052 mM for 2-[(4-butylbenzyl)sulfanyl]-3-methyl-4H-chromen-4-one [Radeke 2007]; 0.057 mM for 2-(4-butylbenzylamino)-3-methylchromen-4-one [Radeke 2007]; 0.06 mM for 2-(4-butylbenzyloxy)-3-methylchromen-4-one [Radeke 2007]; 0.09 mM for fenazaquin [Radeke 2007]; 0.133 mM for 2-[4-(4-fluorobutyl)benzylamino]-3-methylchromen-4-one [Radeke 2007]
Specific activity in Rattus norvegicus: 0.186 µmol/min/mg (NADH-ubiquinone-0 oxidoreductase activity) [Kim 2002]; 10.3 µmol/min/mg (NADH-ferricyanide oxidoreductase activity) [Kim 2002]; 10.3 µmol/min/mg (reduction of K3Fe(CN)6) [Kim 2002]; 13.2 µmol/min/mg (reduction of Coenzyme Q10) [Kim 2002]; 35.91 µmol/min/mg (ca. 20 h survival after seizures) [Folbergrova 2007]; 36.28 µmol/min/mg (acute phase of seizures) [Folbergrova 2007]; 100.6 µmol/min/mg (controls) [Folbergrova 2007]; 102 µmol/min/mg (controls) [Folbergrova 2007]
Localisation in Rattus norvegicus: plasma membrane [Kim 2002]; microsome [Shigemura 1993]; mitochondrion [Lambert 2004a, Lambert 2004b, Schilling 2005, Gostimskaya 2006, Parihar 2008, Matsuzaki 2007, Sgobbo 2007, Lambert 2008, Folbergrova 2007, Radeke 2007, Calabrese 2007, Yadava 2007, Alvira 2007, Munoz 2008]

References:
[Meinhardt 1989] Meinhardt, S.W.; Matsushita, K.; Kaback, H.R.; Ohnishi, T. EPR characterization of the iron-sulfur-containing NADH-ubiquinone oxidoreductase of the Escherichia coli aerobic respiratory chain (1989), Biochemistry, 28, 2153-2160.
[Pruess 1994] Pruess, B.M.; Nelms, J.M.; Park, C.; Wolfe, A.J. Mutations in NADH:ubiquinone oxidoreductase of Escherichia coli affect growth on mixed amino acids (1994), J. Bacteriol., 176, 2143-2150.
[David 2002] David, P.; Baumann, M.; Wikstrom, M.; Finel, M. Interaction of purified NDH-1 from Escherichia coli with ubiquinone analogues (2002), Biochim. Biophys. Acta, 1553, 268-278.
[Satoh 1996] Satoh, T.; Miyoshi, H.; Sakamoto, K.; Iwamura, H. Comparison of the inhibitory action of synthetic capsaicin analogs with various NADH-ubiquinone oxidoreductases (1996), Biochim. Biophys. Acta, 1273, 21-30.
[Kim 2002] Kim, C.; Crane, F.L.; Faulk, W.P.; Morre, D.J. Purification and characterization of a doxorubicin-inhibited NADH-quinone (NADH-ferricyanide) reductase from rat liver plasma membranes (2002), J. Biol. Chem., 277, 16441-16447.
[Shigemura 1993] Shigemura, T.; Kang, D.; Nagata-Kuno, K.; Takeshige, K.; Hamasaki, N. Characterization of NAD(P)H-dependent ubiquinone reductase activities in rat liver microsomes (1993), Biochim. Biophys. Acta, 1141, 213-220.
[Yagi 1990] Yagi, T. Inhibition by capsaicin of NADH-quinone oxidoreductase is correlated with the presence of energy-coupling site 1 in various organisms (1990), Arch. Biochem. Biophys., 281, 305-311.
[Hayashi 1989] Hayashi, M.; Miyoshi, T.; Takashina, S.; Unemoto, T. Purification of NADH-ferricyanide dehydrogenase and NADH-quinone reductase from Escherichia coli membranes and their roles in the respiratory chain (1989), Biochim. Biophys. Acta, 977, 62-69.
[Hayashi 1990] Hayashi, M.; Hasegawa, K.; Oguni, Y.; Unemoto, T. Characterization of FMN-dependent NADH-quinone reductase induced by menadione in Escherichia coli (1990), Biochim. Biophys. Acta, 1035, 230-236.
[Lambert 2004a] Lambert, A.J.; Brand, M.D. Superoxide production by NADH:ubiquinone oxidoreductase (complex I) depends on the pH gradient across the mitochondrial inner membrane (2004), Biochem. J., 382, 511-517.
[Sazanov 2003] Sazanov, L.A.; Carroll, J.; Holt, P.; Toime, L.; Fearnley, I.M. A role for native lipids in the stabilization and two-dimensional crystallization of the Escherichia coli NADH-ubiquinone oxidoreductase (complex I) (2003), J. Biol. Chem., 278, 19483-19491.
[Stolpe 2004] Stolpe, S.; Friedrich, T. The Escherichia coli NADH:ubiquinone oxidoreductase (complex I) is a primary proton pump but may be capable of secondary sodium antiport (2004), J. Biol. Chem., 279, 18377-18383.
[Lambert 2004b] Lambert, A.J.; Brand, M.D. Inhibitors of the quinone-binding site allow rapid superoxide production from mitochondrial NADH:ubiquinone oxidoreductase (complex I) (2004), J. Biol. Chem., 279, 39414-39420.
[Schilling 2005] Schilling, B.; Srinivas, B.M.M.; Row, R.H.; Murray, J.; Cusack, M.P.; Capaldi, R.A.; Freed, C.R.; Prasad, K.N.; Andersen, J.K.; Gibson, B.W. Rapid purification and mass spectrometric characterization of mitochondrial NADH dehydrogenase (complex I) from rodent brain and a dopaminergic neuronal cell line (2005), Mol. Cell. Proteomics, 4, 84-96.
[Friedrich 2005] Friedrich, T.; Stolpe, S.; Schneider, D.; Barquera, B.; Hellwig, P. Ion translocation by the Escherichia coli NADH:ubiquinone oxidoreductase (complex I) (2005), Biochem. Soc. Trans., 33, 836-839.
[Uhlmann 2005] Uhlmann, M.; Friedrich, T. EPR signals assigned to Fe/S cluster N1c of the Escherichia coli NADH:ubiquinone oxidoreductase (complex I) derive from cluster N1a (2005), Biochemistry, 44, 1653-1658.
[Sinegina 2005] Sinegina, L.; Wikstroem, M.; Verkhovsky, M.I.; Verkhovskaya, M.L. Activation of isolated NADH:ubiquinone reductase I (complex I) from Escherichia coli by detergent and phospholipids. Recovery of ubiquinone reductase activity and changes in EPR signals of iron-sulfur clusters (2005), Biochemistry, 44, 8500-8506.
[Kao 2005] Kao, M.C.; Nakamaru-Ogiso, E.; Matsuno-Yagi, A.; Yagi, T. Characterization of the membrane domain subunit NuoK (ND4L) of the NADH-quinone oxidoreductase from Escherichia coli (2005), Biochemistry, 44, 9545-9554.
[Gostimskaya 2006] Gostimskaya, I.S.; Cecchini, G.; Vinogradov, A.D. Topography and chemical reactivity of the active-inactive transition-sensitive SH-group in the mitochondrial NADH:ubiquinone oxidoreductase (Complex I) (2006), Biochim. Biophys. Acta, 1757, 1155-1161.
[Amarneh 2006] Amarneh, B.; De Leon-Rangel, J.; Vik, S.B. Construction of a deletion strain and expression vector for the Escherichia coli NADH:ubiquinone oxidoreductase (Complex I) (2006), Biochim. Biophys. Acta, 1757, 1557-1560.
[Velazquez 2005] Velazquez, I.; Nakamaru-Ogiso, E.; Yano, T.; Ohnishi, T.; Yagi, T. Amino acid residues associated with cluster N3 in the NuoF subunit of the proton-translocating NADH-quinone oxidoreductase from Escherichia coli (2005), FEBS Lett., 579, 3164-3168.
[Ohnishi 2005] Ohnishi, T.; Salerno, J.C. Conformation-driven and semiquinone-gated proton-pump mechanism in the NADH-ubiquinone oxidoreductase (complex I) (2005), FEBS Lett., 579, 4555-4561.
[Kervinen 2006] Kervinen, M.; Hinttala, R.; Helander, H.M.; Kurki, S.; Uusimaa, J.; Finel, M.; Majamaa, K.; Hassinen, I.E. The MELAS mutations 3946 and 3949 perturb the critical structure in a conserved loop of the ND1 subunit of mitochondrial complex I (2006), Hum. Mol. Genet., 15, 2543-2552.
[Flemming 2006] Flemming, D.; Hellwig, P.; Lepper, S.; Kloer, D.P.; Friedrich, T. Catalytic importance of acidic amino acids on subunit NuoB of the Escherichia coli NADH:ubiquinone oxidoreductase (complex I) (2006), J. Biol. Chem., 281, 24781-24789.
[Flemming 2005] Flemming, D.; Stolpe, S.; Schneider, D.; Hellwig, P.; Friedrich, T. A possible role for iron-sulfur cluster N2 in proton translocation by the NADH: ubiquinone oxidoreductase (complex I) (2005), J. Mol. Microbiol. Biotechnol., 10, 208-222.
[Parihar 2008] Parihar, M.S.; Parihar, A.; Villamena, F.A.; Vaccaro, P.S.; Ghafourifar, P. Inactivation of mitochondrial respiratory chain complex I leads mitochondrial nitric oxide synthase to become pro-oxidative (2008), Biochem. Biophys. Res. Commun., 367, 761-767.
[Matsuzaki 2007] Matsuzaki, S.; Szweda, L.I. Inhibition of complex I by Ca2+ reduces electron transport activity and the rate of superoxide anion production in cardiac submitochondrial particles (2007), Biochemistry, 46, 1350-1357.
[Esterhazy 2008] Esterhazy, D.; King, M.S.; Yakovlev, G.; Hirst, J. Production of reactive oxygen species by complex I (NADH:ubiquinone oxidoreductase) from Escherichia coli and comparison to the enzyme from mitochondria (2008), Biochemistry, 47, 3964-3971.
[Sgobbo 2007] Sgobbo, P.; Pacelli, C.; Grattagliano, I.; Villani, G.; Cocco, T. Carvedilol inhibits mitochondrial complex I and induces resistance to H2O2 -mediated oxidative insult in H9C2 myocardial cells (2007), Biochim. Biophys. Acta, 1767, 222-232.
[Lambert 2008] Lambert, A.J.; Buckingham, J.A.; Boysen, H.M.; Brand, M.D. Diphenyleneiodonium acutely inhibits reactive oxygen species production by mitochondrial complex I during reverse, but not forward electron transport (2008), Biochim. Biophys. Acta, 1777, 397-403.
[Folbergrova 2007] Folbergrova, J.; Jesina, P.; Drahota, Z.; Lisy, V.; Haugvicova, R.; Vojtiskova, A.; Houstek, J. Mitochondrial complex I inhibition in cerebral cortex of immature rats following homocysteic acid-induced seizures (2007), Exp. Neurol., 204, 597-609.
[Radeke 2007] Radeke, H.; Hanson, K.; Yalamanchili, P.; Hayes, M.; Zhang, Z.Q.; Azure, M.; Yu, M.; Guaraldi, M.; Kagan, M.; Robinson, S.; Casebier, D. Synthesis and biological evaluation of the mitochondrial complex 1 inhibitor 2-[4-(4-fluorobutyl)benzylsulfanyl]-3-methylchromene-4-one as a potential cardiac positron emission tomography tracer (2007), J. Med. Chem., 50, 4304-4315.
[Calabrese 2007] Calabrese, V.; Mancuso, C.; Ravagna, A.; Perluigi, M.; Cini, C.; De Marco, C.; Butterfield, D.A.; Stella, A.M. In vivo induction of heat shock proteins in the substantia nigra following L-DOPA administration is associated with increased activity of mitochondrial complex I and nitrosative stress in rats: regulation by glutathione redox state (2007), J. Neurochem., 101, 709-717.
[Yadava 2007] Yadava, N.; Nicholls, D.G. Spare respiratory capacity rather than oxidative stress regulates glutamate excitotoxicity after partial respiratory inhibition of mitochondrial complex I with rotenone (2007), J. Neurosci., 27, 7310-7317.
[Alvira 2007] Alvira, D.; Yeste-Velasco, M.; Folch, J.; Casadesus, G.; Smith, M.A.; Pallas, M.; Camins, A. Neuroprotective effects of caffeine against complex I inhibition-induced apoptosis are mediated by inhibition of the Atm/p53/E2F-1 path in cerebellar granule neurons (2007), J. Neurosci. Res., 85, 3079-3088.
[Munoz 2008] Munoz, J.; Fernandez-Irigoyen, J.; Santamaria, E.; Parbel, A.; Obeso, J.; Corrales, F.J. Mass spectrometric characterization of mitochondrial complex I NDUFA10 variants (2008), Proteomics, 8, 1898-1908.
[Pohl 2008] Pohl, T.; Schneider, D.; Hielscher, R.; Stolpe, S.; Doerner, K.; Kohlstaedt, M.; Boettcher, B.; Hellwig, P.; Friedrich, T. Nucleotide-induced conformational changes in the Escherichia coli NADH:ubiquinone oxidoreductase (complex I) (2008), Biochem. Soc. Trans., 36, 971-975.
[Euro 2008] Euro, L.; Belevich, G.; Verkhovsky, M.I.; Wikstroem, M.; Verkhovskaya, M. Conserved lysine residues of the membrane subunit NuoM are involved in energy conversion by the proton-pumping NADH:ubiquinone oxidoreductase (Complex I) (2008), Biochim. Biophys. Acta, 1777, 1166-1172.
[Schneider 2008] Schneider, D.; Pohl, T.; Walter, J.; Doerner, K.; Kohlstaedt, M.; Berger, A.; Spehr, V.; Friedrich, T. Assembly of the Escherichia coli NADH:ubiquinone oxidoreductase (complex I) (2008), Biochim. Biophys. Acta, 1777, 735-739.
[Steimle 2011] Steimle, S.; Bajzath, C.; Doerner, K.; Schulte, M.; Bothe, V.; Friedrich, T. Role of subunit NuoL for proton translocation by respiratory complex I (2011), Biochemistry, 50, 3386-3393.
[Virzintiene 2011] Virzintiene, E.; Trane, M.; Haegerhaell, C. Revised transmembrane orientation of the NADH:quinone oxidoreductase subunit NuoA (2011), FEBS Lett., 585, 3277-3283.
[Verkhovskaya 2013] Verkhovskaya, M.; Bloch, D.A. Energy-converting respiratory Complex I: on the way to the molecular mechanism of the proton pump (2013), Int. J. Biochem. Cell Biol., 45, 491-511.
[Morina 2011] Morina, K.; Schulte, M.; Hubrich, F.; Doerner, K.; Steimle, S.; Stolpe, S.; Friedrich, T. Engineering the respiratory complex I to energy-converting NADPH:ubiquinone oxidoreductase (2011), J. Biol. Chem., 286, 34627-34634.
[Narayanan 2013] Narayanan, M.; Gabrieli, D.J.; Leung, S.A.; Elguindy, M.M.; Glaser, C.A.; Saju, N.; Sinha, S.C.; Nakamaru-Ogiso, E. Semiquinone and cluster N6 signals in His-tagged proton-translocating NADH:ubiquinone oxidoreductase (complex I) from Escherichia coli (2013), J. Biol. Chem., 288, 14310-14319.
[Deris 2014] Deris, Z.Z.; Akter, J.; Sivanesan, S.; Roberts, K.D.; Thompson, P.E.; Nation, R.L.; Li, J.; Velkov, T. A secondary mode of action of polymyxins against Gram-negative bacteria involves the inhibition of NADH-quinone oxidoreductase activity (2014), J. Antibiot., 67, 147-151 .
[Narayanan 2016] Narayanan, M.; Sakyiama, J.A.; Elguindy, M.M.; Nakamaru-Ogiso, E. Roles of subunit NuoL in the proton pumping coupling mechanism of NADH ubiquinone oxidoreductase (complex I) from Escherichia coli (2016), J. Biochem., 160, 205-215 .
[Yang 2015] Yang, X.Y.; He, K.; Pan, C.S.; Li, Q.; Liu, Y.Y.; Yan, L.; Wei, X.H.; Hu, B.H.; Chang, X.; Mao, X.W.; Huang, D.D.; Wang, L.J.; Hu, S.W.; Jiang, Y.; Wang, G.C.; Fan, J.Y.; Fan, T.P.; Han, J.Y. 3, 4-dihydroxyl-phenyl lactic acid restores NADH dehydrogenase 1 alpha subunit 10 to ameliorate cardiac reperfusion injury (2015), Sci. Rep., 5, 10739 .